dCTP (cpd00356) in ModelSEED biochemistry

formula C9H12N3O13P3, charge -4, mass 464.0; SMILES Nc1ccn([C@H]2C[C@H](O)[C@@H](COP(=O)([O-])OP(=O)([O-])OP(=O)([O-])[O-])O2)c(=O)n1; InChIKey RGWHQCVHVJXOKC-SHYZEUOFSA-J

Synonyms: 2'-Deoxycytidine 5'-triphosphate; 2'-deoxy-5'-O-({[(phosphonatooxy)phosphinato]oxy}phosphinato)cytidine; 2'-deoxycytidine 5'-triphosphate; 2'-deoxycytidine 5'-triphosphate(4-); 2'-deoxycytidine-5'-(tetrahydrogen triphosphate); 2'-deoxycytidine-5'-triphosphate; Deoxycytidine 5'-triphosphate; Deoxycytidine triphosphate

KEGG C00458; MetaCyc DCTP; ChEBI 61481; BiGG dctp

Formed in:
- ATP + dCDP <=> ADP + dCTP (rxn01673, EC 2.7.4.6)
- CTP + trdrd <=> H2O + dCTP + trdox (rxn05235, EC 1.17.4.2)
- PPi => dCTP (rxn05818, EC 2.7.7.7)
- CTP + flavodoxin (reduced) <=> H2O + dCTP + flavodoxin (oxidized) (rxn09237)
- CTP + thioredoxin-dithiol <=> H2O + dCTP + trdox (rxn13137)
- CTP + 2 H+ + Reduced-flavodoxins <=> H2O + dCTP + Oxidized-flavodoxins (rxn26471)
- dCTP [outside] <=> dCTP [inside] (rxn29329)
- H+ [outside] + dCTP [outside] <=> H+ [inside] + dCTP [inside] (rxn29860)
- CTP + 2 H+ + Reduced flavodoxin <=> H2O + dCTP + Oxidized flavodoxin (rxn33635)
- ATP + Deoxy-CDP <=> ADP + dCTP (rxn34038, EC 2.7.4.6)
- ADP [inside] + dCTP [outside] <=> ADP [outside] + dCTP [inside] (rxn34173)
- dCTP [outside] + dCDP [inside] <=> dCTP [inside] + dCDP [outside] (rxn34495)
- Formate + CTP + H+ => H2O + CO2 + dCTP (rxn53183)
Consumed in:
- H2O + dCTP => PPi + H+ + dCMP (rxn01222, EC 3.6.1.12, 3.6.1.65)
- H2O + H+ + dCTP <=> NH3 + dUTP (rxn01672, EC 3.5.4.13)
- Uridine + dCTP <=> H+ + UMP + dCDP (rxn01674, EC 2.7.1.48)
- dCTP + Cytidine <=> CMP + H+ + dCDP (rxn01705, EC 2.7.1.48)
- 2 H2O + dCTP => PPi + NH3 + dUMP (rxn05059, EC 3.5.4.30)
- 0.884 dATP + 0.6692 dGTP + 0.6684 dCTP + 0.8807 TTP <=> 3.1023 PPi + DNA (rxn05294)
- NAD + dCTP <=> NADP + H+ + dCDP (rxn10059, EC 2.7.1.23)
- H2O + dCTP => Phosphate + H+ + dCDP (rxn10584, EC 3.6.1.15)
- 1.37 ATP + 0.298 dATP + 0.202 dGTP + 0.202 dCTP + 0.298 TTP <=> 1.37 ADP + 1.37 Phosphate + PPi + 0.3087 DNA (rxn12360)
- 100 H2O + 100 ATP + 27 dATP + 23 dGTP + 23 dCTP + 27 TTP <=> 100 ADP + 100 Phosphate + 100 PPi + 100 H+ + DNA, Shewanella oneidensis MR-1 (rxn13694)
- dCTP => NH3 + dUTP (rxn30650)
- dCTP => CTP (rxn30989)
- dCTP <=> PPi + dCTP_biomass (rxn31140)
- 0.246 ATP + 0.239 GTP + 0.259 CTP + 0.258 UTP + 0.254 dATP + 0.246 dGTP + 0.268 dCTP + 0.259 TTP <=> Nucleic_acids (rxn31599)
- dCTP <=> PPi + C00458_biomass (rxn31634)
- dCTP + Deoxycytidine <=> H+ + dCMP + dCDP (rxn36683, EC 2.7.1.74)
- dCTP + phytolmonophosphate <=> dCDP + Phytyl diphosphate (rxn37296, EC 2.7.4.-)
- H2O + dCTP + Ox-Thioredoxin <=> CTP + Red-Thioredoxin (rxn39247)
- 2 H2O + dCTP => 2 Phosphate + 2 H+ + dCMP (rxn42761)
- Pyruvate + dCTP <=> Phosphoenolpyruvate + H+ + dCDP (rxn54190)